Ortholog: transcriptional regulator of stress and heat shock response
KEGG ortholog K03708
Symbol: ctsR

Genes in model organisms
- Bacillus subtilis subsp. subtilis 168: ctsR
